GDP-4-dehydro-D-rhamnose reductase
Rhea reaction RHEA:13825

Enzyme classification: EC 1.1.1.187, GDP-4-dehydro-D-rhamnose reductase; EC 1.1.1.281, GDP-4-dehydro-6-deoxy-D-mannose reductase
Equation: GDP-alpha-D-rhamnose + NAD(+) = GDP-4-dehydro-alpha-D-rhamnose + NADH + H(+)
Left side:
- GDP-alpha-D-rhamnose [GDP-6-deoxy-α-D-mannose(2−)]: CHEBI:58224; formula C16H23N5O15P2, charge -2; SMILES C[C@H]1O[C@H](OP(=O)([O-])OP(=O)([O-])OC[C@H]2O[C@@H](n3cnc4c(=O)[nH]c(N)nc43)[C@H](O)[C@@H]2O)[C@@H](O)[C@@H](O)[C@@H]1O
- NAD(+) [NAD(1−)]: CHEBI:57540; formula C21H26N7O14P2, charge -1; SMILES NC(=O)c1ccc[n+]([C@@H]2O[C@H](COP(=O)([O-])OP(=O)([O-])OC[C@H]3O[C@@H](n4cnc5c(N)ncnc54)[C@H](O)[C@@H]3O)[C@@H](O)[C@H]2O)c1
Right side:
- GDP-4-dehydro-alpha-D-rhamnose [GDP-4-dehydro-6-deoxy-α-D-mannose(2−)]: CHEBI:57964; formula C16H21N5O15P2, charge -2; SMILES C[C@H]1O[C@H](OP(=O)([O-])OP(=O)([O-])OC[C@H]2O[C@@H](n3cnc4c(=O)[nH]c(N)nc43)[C@H](O)[C@@H]2O)[C@@H](O)[C@@H](O)C1=O
- NADH [NADH(2−)]: CHEBI:57945; formula C21H27N7O14P2, charge -2; SMILES NC(=O)C1=CN([C@@H]2O[C@H](COP(=O)([O-])OP(=O)([O-])OC[C@H]3O[C@@H](n4cnc5c(N)ncnc54)[C@H](O)[C@@H]3O)[C@@H](O)[C@H]2O)C=CC1
- H(+) [hydron]: CHEBI:15378; formula H, charge 1; SMILES [H+]
Reaction SMILES (left to right): C[C@H]1O[C@H](OP(=O)([O-])OP(=O)([O-])OC[C@H]2O[C@@H](N3C=NC4=C3N=C(N)NC4=O)[C@H](O)[C@@H]2O)[C@@H](O)[C@@H](O)[C@@H]1O.NC(=O)C1=CC=C[N+]([C@@H]2O[C@H](COP(=O)([O-])OP(=O)([O-])OC[C@H]3O[C@@H](N4C=NC5=C4N=CN=C5N)[C@H](O)[C@@H]3O)[C@@H](O)[C@H]2O)=C1>>C[C@H]1O[C@H](OP(=O)([O-])OP(=O)([O-])OC[C@H]2O[C@@H](N3C=NC4=C3N=C(N)NC4=O)[C@H](O)[C@@H]2O)[C@@H](O)[C@@H](O)C1=O.NC(=O)C1=CN([C@@H]2O[C@H](COP(=O)([O-])OP(=O)([O-])OC[C@H]3O[C@@H](N4C=NC5=C4N=CN=C5N)[C@H](O)[C@@H]3O)[C@@H](O)[C@H]2O)C=CC1.[H+]
Status: approved, chemically balanced.
Cross-references: MetaCyc GDP-4-DEHYDRO-D-RHAMNOSE-REDUCTASE-RXN; KEGG R03397

Enzymes curated in Swiss-Prot (2 proteins, 2 organisms):
- Aneurinibacillus thermoaerophilus: rmd, GDP-6-deoxy-D-mannose reductase (Q6T1X6; experimental; PMID:11096116, PMID:19459932)
- Pseudomonas aeruginosa (strain ATCC 15692 / DSM 22644 / CIP 104116 / JCM 14847 / LMG 12228 / 1C / PRS 101 / PAO1): rmd, GDP-6-deoxy-D-mannose reductase (Q9HTB6; experimental; PMID:11856318, PMID:9781879)

Literature: PMID:4386238, PMID:4398966, PMID:11096116, PMID:11856318
